Ligand: ADAM21
Organism: Homo sapiens
Protein name: Disintegrin and metalloproteinase domain-containing protein 21

Receptors in cell-cell communication lists:
1. CLEC12B (C-type lectin domain family 12 member B): listed by Cellinker (via LIANA), NicheNet v2
2. IGSF21 (Immunoglobulin superfamily member 21): listed by Cellinker (via LIANA), NicheNet v2
3. CRTAM (Cytotoxic and regulatory T-cell molecule): listed by Cellinker (via LIANA)
4. FLT4 (Vascular endothelial growth factor receptor 3): listed by NicheNet v2